Relations of Homo sapiens GZF1 in Comparative Toxicogenomics Database, through Pathway Commons
Gene-to-gene relations here were derived automatically, often by joining two papers through a shared chemical. They need not mean that one gene acts on the other.

GZF1 is affected by CGP 52608 [PMID 28238834]; Delta(9)-tetrahydrocannabinol [PMID 29691375]; FR900359 [PMID 37730182]; Silver [PMID 26014281]; Zinc deficiency [PMID 18593933]; acrylamide [PMID 32763439]; aflatoxin B1 [PMID 27153756, 30157460]; benzo[a]pyrene [PMID 22228805, 26238291, 27901495]; butanal [PMID 26079696]; caffeine [PMID 35688186]; cisplatin [PMID 27594783]; copper(II) sulfate [PMID 19549813]; cyclosporin A [PMID 25562108]; formaldehyde [PMID 23416264]; hydrogen peroxide [PMID 20044591]; leflunomide [PMID 28988120]; nickel sulfate [PMID 22714537]; ozone [PMID 35430440]; paracetamol [PMID 21420995, 26690555]; sodium arsenite [PMID 22714537]; sunitinib [PMID 31533062]; urethane [PMID 28818685]; valproic acid [PMID 23179753, 25979313, 29154799].
GZF1 is in a complex with RORA.